A KEGG ortholog group

Functional classification
* KEGG Orthology (KO) > Brite Hierarchies > Protein families: signaling and cellular processes > Transporters
* Transporters > Solute carrier family (SLC) > SLC43: Na+-independent, system-L-like amino acid transporter
* Transporters > Major facilitator superfamily (MFS) > Organic acid transporters > L-Amino acid transporter-3 (LAT3) family (SLC43 family)

Name of this ortholog: MFS transporter, LAT3 family, solute carrier family 43, member 3
KEGG ortholog K08230
Symbol: SLC43A3

Genes in model organisms
* Homo sapiens (human): SLC43A3
* Mus musculus (house mouse): Slc43a3
* Rattus norvegicus (rat): Slc43a3
* Danio rerio (zebrafish): slc43a3b, slc43a3a
